Data on one enzyme class from the literature (BRENDA) (part 2 of 11)

Reaction and mechanism:
- quinol + 2 ferricytochrome c = quinone + 2 ferrocytochrome c + 2 H+[side 2] (2 reaction mechanism variants, a fully active enzyme mechanism and a half-of-the sites mechanism of ubiquinol oxidation, switching between the two variants may regulate the enzyme, Glu272 and His181 are involved); Saccharomyces cerevisiae [Trumpower 2002]
- quinol + 2 ferricytochrome c = quinone + 2 ferrocytochrome c + 2 H+[side 2] (alternating half-of-sites mechanism of ubiquinol oxidation); Saccharomyces cerevisiae [Covian 2004]
- quinol + 2 ferricytochrome c = quinone + 2 ferrocytochrome c + 2 H+[side 2] (alternating half-of-the-sites mechanism of ubiquinol oxidation, enzyme links electron transfer from ubiquinol to cytochrome c by a protonmotive Q cycle mechanism in which ubiquinol is oxidized at one center in the enzyme, referred to as center P, und ubiquinone is re-reduced at a second center, referred to as center N); Saccharomyces cerevisiae [Gutierrez-Cirlos 2002]
- quinol + 2 ferricytochrome c = quinone + 2 ferrocytochrome c + 2 H+[side 2] (binding structure and mode of cytochrome c1 within the enzyme complex and cytochrome c during the catalytic reaction, direct heme-to-heme electron transfer from the enzyme complex cytochrome c1 to cytochrome c, half-of-the sites mechanism); Saccharomyces cerevisiae [Hunte 2002]
- quinol + 2 ferricytochrome c = quinone + 2 ferrocytochrome c + 2 H+[side 2] (current competing models for the two-electron oxidation of quinol QH2 at the cytochrome bc1 complex and related complexes impose distinct requirements for the reaction intermediate, the initial and rate-limiting step in quinol oxidation, both in the biological and biomimetic systems, involves electron and proton transfer, probably via a proton-coupled electron-transfer mechanism, a neutral semiquinone intermediate is formed in the biomimetic system, and oxidation of the QH*/QH2 couple for UQH2-0, but not TMQH2-0, exhibits an unusual and unexpected primary deuterium kinetic isotope effect on its Arrhenius activation energy, DELTA GTS, where DELTA GTS for the protiated form is larger than that for the deuterated form, detailed reaction mechanism, molecular modeling, electrochemical and computational study, overview); Bos taurus [Cape 2005a]
- quinol + 2 ferricytochrome c = quinone + 2 ferrocytochrome c + 2 H+[side 2] (reaction and substrate binding mechanism, overview, conformational changes at the binding site of inhibitor 5-n-heptyl-6-hydroxy-4,7-dioxobenzothiazole confirm the proton transfer pathway and reveal plasticity at the active site); Saccharomyces cerevisiae [Palsdottir 2003]
- quinol + 2 ferricytochrome c = quinone + 2 ferrocytochrome c + 2 H+[side 2] (reaction mechanism of superoxide generation during ubiquinol oxidation by the cytochrome bc1 complex); Bos taurus, Cereibacter sphaeroides [Yin 2010]
- quinol + 2 ferricytochrome c = quinone + 2 ferrocytochrome c + 2 H+[side 2] (reaction mechanism, kinetic modeling); Saccharomyces cerevisiae [Covian 2006]
- quinol + 2 ferricytochrome c = quinone + 2 ferrocytochrome c + 2 H+[side 2] (reaction mechanism, similar transition states mediate the Q-cycle and superoxide production by the cytochrome bc1 complex); Saccharomyces cerevisiae [Forquer 2006]
- quinol + 2 ferricytochrome c = quinone + 2 ferrocytochrome c + 2 H+[side 2] (reaction mechanism, structure-function analysis, overview); Gallus gallus, Paracoccus denitrificans, Saccharomyces cerevisiae, Bos taurus, Cereibacter sphaeroides, Spinacia oleracea, Rhodobacter capsulatus [Xia 2013]
- quinol + 2 ferricytochrome c = quinone + 2 ferrocytochrome c + 2 H+[side 2] (substrate binding mechanism at the Qo site of the cytochrome bc1 complex); Bos taurus [Zhang 2002]
- quinol + 2 ferricytochrome c = quinone + 2 ferrocytochrome c + 2 H+[side 2] (substrate binding site Qo structure, conformational changes upon inhibitor binding, overview); Bos taurus [Gao 2003]
- quinol + 2 ferricytochrome c = quinone + 2 ferrocytochrome c + 2 H+[side 2] (the Qo-cycle, overview, reaction mechanism involving cytochrome c, Glu295, and His161, electron transfer mechanism and formation of the ES complex involving a binding square, substrate binding mechanism at the Qo site of the cytochrome bc1 complex); Cereibacter sphaeroides [Crofts 2004]

Natural substrates and products:
- activity of enzyme complex III of the mitochondrial electron transport chain is essential for early heart muscle cell differentiation; Mus musculus [Spitkovsky 2004]
- enzyme complex III is part of the mitochondrial membrane electron transport chain; Rattus norvegicus [Sun 2003]
- enzyme is a central component of cellular energy conservation machinery; Bos taurus [Gao 2003]
- enzyme is part of the Knallgas reaction pathway; Aquifex aeolicus [Schuetz 2003]
- photosynthetic growth of purple non-sulfur bacteria such as Rhodobacter capsulatus depends on the cyclic electron transfer between the ubihydroquinone:cytochrome c oxidoreductases (cyt bc1 complex), and the photochemical reaction centers, mediated by either a membrane-bound or a freely diffusible electron carrier; Rhodobacter capsulatus [Lee 2008]
- reaction mechanism of superoxide generation by bc1, overview; Cereibacter sphaeroides [Yin 2010]
- reaction mechanism of superoxide generation by bc1, overview. Maximum superoxide anions generation activity is observed when the complex is inhibited by antimycin A or inactivated by heat treatment or proteinase K digestion. The protein subunits, at least those surrounding the QP pocket, may play a role either in preventing the release of superoxide. from its production site to aqueous environments or in preventing O2 from getting access to the hydrophobic QP pocket and might not directly participate in superoxide production; Bos taurus [Yin 2010]
- the Qo-cycle, overview; Cereibacter sphaeroides [Crofts 2004]
- the enzyme is a component of the multienzyme complex III; Mus musculus, Bos taurus [Schilling 2006]
- the physiological impact of a mixed Q pool in RQ-producing organisms, overview; Saccharomyces cerevisiae [Cape 2005b]
- naphthoquinol + 2 ferricytochrome c -> naphthoquinone + 2 ferrocytochrome c + 2 H+ (product: naphthoquinone is the pool quinone of the organism); Aquifex aeolicus [Schuetz 2003]
- quinol + 2 ferricytochrome c -> quinone + 2 ferrocytochrome c + 2 H+; Sus scrofa, Mammalia, Bos taurus, Cereibacter sphaeroides [Wang 2011, Bazil 2013, Yin 2010]
- quinol + 2 ferricytochrome c -> quinone + 2 ferrocytochrome c + H+; Cereibacter sphaeroides, Homo sapiens [Altamura 2017, Jung 2014, Gao 2016]
- ubiquinol + 2 ferricytochrome c -> ubiquinone + 2 ferrocytochrome c + 2 H+; Rhodobacter capsulatus, Paracoccus denitrificans, Cereibacter sphaeroides, Mammalia, Bos taurus, Magnetospirillum molischianum [Mulkidjanian 2007, Kleinschroth 2011, Zhou 2012, Bazil 2013, Yin 2010, Woronowicz 2011]
- ubiquinol + 2 ferricytochrome c -> ubiquinone + 2 ferrocytochrome c + 2 H+ (the cyt bc1 complex catalyzes the antimycin-sensitive electron transfer reaction from lipophilic substrate ubiquinol to cytochrome c coupled with proton translocation across the membrane. As a result, for every quinol molecule oxidized, four protons are deposited to the positive side of the membrane and two molecules of cytochrome c are reduced. Key step in the Q-cycle mechanism is the separation of the two electrons of the substrate quinol at the QP site; product: interaction with ubiquinone at the QN site, overview); Gallus gallus, Saccharomyces cerevisiae, Bos taurus, Spinacia oleracea [Xia 2013]
- ubiquinol + 2 ferricytochrome c -> ubiquinone + 2 ferrocytochrome c + 2 H+ (the cyt bc1 complex catalyzes the antimycin-sensitive electron transfer reaction from lipophilic substrate ubiquinol to cytochrome c coupled with proton translocation across the membrane. As a result, for every quinol molecule oxidized, four protons are deposited to the positive side of the membrane and two molecules of cytochrome c are reduced; product: interaction with ubiquinone at the QN site, overview); Paracoccus denitrificans, Cereibacter sphaeroides, Rhodobacter capsulatus [Xia 2013]
- ubiquinol + 2 ferricytochrome c552 -> ubiquinone + 2 ferrocytochrome c552 + 2 H+; Paracoccus denitrificans [Kleinschroth 2011]
- ubiquinol + ferricytochrome c -> ubiquinone + ferrocytochrome c; Saccharomyces cerevisiae [Cape 2005b, Covian 2006, Forquer 2006]
- ubiquinol + ferricytochrome c -> ubiquinone + ferrocytochrome c (the cytochrome bc1 complex resides in the inner membrane of mitochondria and transfers electrons from ubiquinol to cytochrome c, this electron transfer is coupled to the translocation of protons across the membrane by the protonmotive Q cycle mechanism, this mechanism topographically separates reduction of quinone and reoxidation of quinol at sites on opposite sites of the membrane, referred to as center N, Qn site, and center P, Qp site, respectively); Saccharomyces cerevisiae [Ding 2006]
- ubiquinol + ferricytochrome c -> ubiquinone + ferrocytochrome c + H+; Trichophyton mentagrophytes [Ohsumi 2014]
- ubiquinol-2 + 2 ferricytochrome c -> ubiquinone-2 + 2 ferrocytochrome c + 2 H+; Bos taurus, Paracoccus denitrificans, Mus musculus [Pember 2005, Ritter 2003, Spitkovsky 2004]
- ubiquinol-2 + 2 ferricytochrome c -> ubiquinone-2 + 2 ferrocytochrome c + 2 H+ (electron transfer between yeast cytochrome bc1 complex and cytochrome c is coupled to proton transport across the inner mitochondrial membrane delivering a membrane potential, enzyme complex is important in cell respiration and photosynthesis); Saccharomyces cerevisiae [Hunte 2002]
- ubiquinol-2 + 2 ferricytochrome c -> ubiquinone-2 + 2 ferrocytochrome c + 2 H+ (enzyme catalyzes the electron transfer from a quinol molecule to cytochrome c, and concomitantly translocates protons across membranes for ATP synthesis and various cellular processes); Bos taurus [Gao 2003]
- ubiquinol-2 + 2 ferricytochrome c -> ubiquinone-2 + 2 ferrocytochrome c + 2 H+ (enzyme complex is essentially involved in the mitochondrial respiratory electron transfer chain); Saccharomyces cerevisiae [Gutierrez-Cirlos 2004]
- ubiquinol-2 + 2 ferricytochrome c -> ubiquinone-2 + 2 ferrocytochrome c + 2 H+ (proton-coupled electron transfer at the Qo-site of the bc1 complex controls the rate of ubihydroquinone oxidation); Cereibacter sphaeroides [Crofts 2004]
- ubiquinol-2 + 2 ferricytochrome c -> ubiquinone-2 + 2 ferrocytochrome c + 2 H+ (ubiquinol oxidation is part of the protonmotive Q cycle mechanism, overview, half-of-the sites mechanism with reciprocal control between high potential and low potential redox components involved in ubiquinol oxidation); Saccharomyces cerevisiae [Trumpower 2002]
- ubiquinol-2 + ferricytochrome c -> ubiquinone-2 + ferrocytochrome c (the cytochrome bc1 complex is the central segment of the respiratory chain in mitochondria); Bos taurus [Zhang 2002]
- ubiquinone-10 + ferricytochrome c -> ubiquinol-10 + ferrocytochrome c + 2 H+; Saccharomyces cerevisiae, Bos taurus, Neurospora crassa, Cereibacter sphaeroides, Spinacia oleracea, Trichormus variabilis, Cyberlindnera jadinii, Rattus norvegicus, Columba sp., Paracoccus denitrificans, Rhodobacter capsulatus, Rhodospirillum rubrum, Rhodospirillum rubrum S1, Cereibacter sphaeroides GA, Cereibacter sphaeroides R-26, Rhodopseudomonas palustris, Rhodopseudomonas palustris Morita, Bacillus sp. (in: Bacteria), Homo sapiens [Hauska 1983, Rieske 1976, Nelson 1977, Speck 1984, Yu 1984, Takamiya 1988, Di Rago 1988, Kriauciunas 1989, Wu 1989, Andrews 1990, Schmitt 1990, Usui 1990, Weiss 1990]

Substrates and products:
- almost inert towards mammalian cytochrome c; Spinacia oleracea [Hauska 1983]
- dihydroubiquinone-1 is not a suitable substrate, as it reacts nonenzymically with cytochrome c at a rapid rate; Bos taurus [Hatefi 1978]
- electron transfer takes place between the 2 cytochrome b subunits; Saccharomyces cerevisiae [Covian 2004]
- model of half-of-the-sites activity in the dimeric cytochrome bc1 complex, overview; Saccharomyces cerevisiae [Covian 2006]
- protonation reactions coupled to quinone binding, binding of 2.3-2.6 quinones per enzyme monomer at the Qo side, conformational changes; Paracoccus denitrificans [Ritter 2003]
- substrate synthesis and substrate specificity, overview; Saccharomyces cerevisiae [Cape 2005b]
- the cyt bc1 complex uses ubiquinol, but not plastoquinol, as a substrate, usage of a biomimetic oxidant, excited-state Ru(2,2'-dipyridyl)2(2-(2-pyridyl)benzimidazolate)+ in an aprotic medium to probe the oxidation of the ubiquinol analogue, 2,3-dimethoxy-5-methyl-1,4-benzoquinol, i.e. UQH2-0, and the plastoquinol analogue, trimethyl-1,4-benzoquinol, i.e. TMQH2-0, using time-resolved and steady-state spectroscopic techniques, comparison of isotope-dependent activation properties in the native and synthetic systems as well as analysis of the time-resolved direct-detection electron paramagnetic resonance signals in the synthetic system, overview; Bos taurus [Cape 2005a]
- 2,3-dimethoxy-5-methyl-6-(10-bromodecyl)-1,4-benzoquinol + 2 ferricytochrome c -> 2,3-dimethoxy-5-methyl-6-(10-bromodecyl)-1,4-benzoquinone + ferrocytochrome c + 2 H+[side 2]; Rhodospirillum rubrum [Kriauciunas 1989]
- 2,3-dimethoxy-5-methyl-6-decylbenzoquinol + 2 ferricytochrome c -> 2,3-dimethoxy-5-methyl-6-decylbenzoquinone + 2 ferrocytochrome c + 2 H+[side 2]; Bos taurus [Speck 1984]
- 2,3-dimethoxy-5-methyl-6-geranyl-1,4-benzoquinol + 2 ferricytochrome c -> 2,3-dimethoxy-5-methyl-6-geranyl-1,4-benzoquinone + 2 ferrocytochrome c + H+ [side 2]; Paracoccus denitrificans [Dadak 2008]
- 2,3-dimethoxy-5-methyl-6-geranyl-1,4-benzoquinol + 2 ferricytochrome c -> 2,3-dimethoxy-5-methyl-6-geranyl-1,4-benzoquinone + ferrocytochrome c + H+ [side 2]; Paracoccus denitrificans [Dadak 2008]
- 2-[(7E,11E,15E,19E,23E,27E,31E,35E)-4-hydroxy-4,8,12,16,20,24,28,32,36,40-decamethyl-7,11,15,19,23,27,31,35,39-hentetracontanonaen-1-yl]-5,6-dimethoxy-3-methyl-1,4-benzenediol + 2 ferricytochrome c -> 2-[(7E,11E,15E,19E,23E,27E,31E,35E)-4-hydroxy-4,8,12,16,20,24,28,32,36,40-decamethylhentetraconta-7,11,15,19,23,27,31,35,39-nonaen-1-yl]-5,6-dimethoxy-3-methylcyclohexa-2,5-diene-1,4-dione + 2 ferrocytochrome c + 2 H+ (ubiquinone-like compound with a hydroxyl-substituted side chain exhibits substrate efficiencies below that of native ubiquinone but significantly higher efficiency than alpha-tocopheryl quinone); Bos taurus [Gille 2007]
- 2-azido-3-methyl-5-methoxy-6-geranyl-1,4-benzoquinone + 2 ferricytochrome c1 -> 2-azido-3-methyl-5-methoxy-6-geranyl-1,4-benzoquinol + 2 ferrocytochrome c1 + 2 H+[side 2]; Cereibacter sphaeroides, Cereibacter sphaeroides GA, Cereibacter sphaeroides R-26 [Yu 1984]
- 3-azido-2-methyl-5-methoxy-6-geranyl-1,4-benzoquinone + 2 ferricytochrome c1 -> 3-azido-2-methyl-5-methoxy-6-geranyl-1,4-benzoquinol + 2 ferrocytochrome c1 + 2 H+; Cereibacter sphaeroides, Cereibacter sphaeroides GA, Cereibacter sphaeroides R-26 [Yu 1984]
- alpha-tocopheryl hydroquinone + ferricytochrome c + H+ -> alpha-tocopherol + ferrocytochrome c + H2O; Bos taurus [Gille 2007]
- coenzyme Q1H2 + 2 ferricytochrome c -> coenzyme Q1 + 2 ferrocytochrome c + 2 H+; Paracoccus denitrificans, Rattus norvegicus [Dadak 2008, Audi 2008]
- cytochrome b561 + ? -> ? (cytochrome b561, reduced upon flash excitation, is re-oxidized slowly even in the absence of antimycin); Roseobacter denitrificans [Schwarze 2000]
- cytochrome c551 + ? -> ?; Roseobacter denitrificans [Schwarze 2000]
- decyl-ubiquinol + ferricytochrome c -> decyl-ubiquinone + ferrocytochrome c; Bos taurus [Pember 2005]
- decyl-ubiquinol + ferricytochrome c -> decyl-ubiquinone + ferrocytochrome c (anti-cooperative oxidation of ubiquinol, reversible partial reaction); Saccharomyces cerevisiae [Covian 2004]
- decyl-ubiquinol + ferricytochrome c <=> decyl-ubiquinone + ferrocytochrome c; Saccharomyces cerevisiae [Gutierrez-Cirlos 2004]
- decylbenzohydroquinol + ferricytochrome c -> decylbenzohydroquinone + ferrocytochrome c + H+; Rhodobacter capsulatus, Rhodobacter capsulatus MT-RBC1 [Francia 2016]
- decylplastoquinol + 2 ferricytochrome c -> decylplastoquinone + 2 ferrocytochrome c + 2 H+; Saccharomyces cerevisiae, Bos taurus [Brandt 1997]
- decylubiquinol + 2 ferricytochrome c -> decylubiquinone + 2 ferrocytochrome c + 2 H+; Sus scrofa [Wang 2011]

Enzyme: EC 7.1.1.8: quinol-cytochrome-c reductase.
Protein:
- formerly Rhodopseudomonas blastica; Fuscovulum blasticum [Trumpower 1990]
- formerly Rhodopseudomonas capsulata; Rhodobacter capsulatus [Daldal 1987, Davidson 1987]
- formerly Rhodopseudomonas sphaeroides; Cereibacter sphaeroides [Hauska 1983, Glaser 1984, Robertson 1984, Yang 1986, Usui 1990]
- formerly Rhodopseudomonas sphaeroides; basonym Rhodopseudomonas spheroides; Cereibacter sphaeroides [Degli Esposti 1987]
- formerly Rhodopseudomonas sphaeroides; blue-green mutant; Cereibacter sphaeroides [Yu 1982b, Yu 1983, Yu 1984, Moser 1986]
- formerly Rhodopseudomonas sphaeroides; wild-type strain NCIB 8253; Cereibacter sphaeroides [Bowyer 1985]
- formerly Rhodopseudomonas viridis; Blastochloris viridis [Gabellini 1982, Brasseur 1988, Trumpower 1990, Robertson 1993, Bruel 1995]
- human; Homo sapiens [Anderson 1982, Brasseur 1988, Morgan-Hughes 1990, Schmitt 1990, Schaegger 1995, Bouzidi 1996, Brass 2001]
- hyperthermophile Knallgasbacterium; Aquifex aeolicus [Schuetz 2003]
- mouse; Mus musculus [Brasseur 1988]
- parental control diploid strain KM91 obtained by crossing the haploid strain 777-3A with the haploid KL14-4A/60; Saccharomyces cerevisiae [Bruel 1995, Brandt 1997]
- pig; Sus scrofa [Yu 1980]
- pigeon; Columba sp. [Rieske 1976]
- potato; Solanum tuberosum [Schulte 1995]
- rabbit; Oryctolagus cuniculus [Matsuno-Yagi 2001]
- rat; Rattus norvegicus [Rieske 1976, Nelson 1977, Nalecz 1986]
- sheep; Ovis aries [Yu 1980]
- spinach; Spinacia oleracea [Hauska 1983, Yu 1984, Schaegger 1987]
- strain PCC 7906; Nostoc sp. [Trumpower 1990]
- strain Rp6, strain KL14-4A; Saccharomyces cerevisiae [Van Loon 1982]
- strain tyrosine (Y) 147; Rhodobacter capsulatus [Saribas 1995]
- thermophilic strain PS3; Bacillus sp. (in: Bacteria) [Trumpower 1990, Bruel 1995]
- wild-type 74A; Neurospora crassa, Neurospora crassa 74A [Weiss 1979]
- wild-type starin S1, mutant strain SdeltaC2; Rubrivivax gelatinosus [Ouchane 2002]
- wild-type strain NCIB8253; Cereibacter sphaeroides [Nelson 1977]
- wild-type strain W303-1B; Saccharomyces cerevisiae [Ding 2006]
- yeast; Cyberlindnera jadinii [Rieske 1976]
- petB (P05418); Paracoccus denitrificans [Kleinschroth 2011]
- UQCRB (P14927); Homo sapiens [Chang 2015]
- UQCRC1 (P31800); Bos taurus [Bazil 2017]

References:
[Hauska 1983] Hauska, G.; Hurt, E.; Gabellini, N.; Lockau, W. Comparative aspects of quinol-cytochrome c/plastocyanin oxidoreductases (1983), Biochim. Biophys. Acta, 726, 97-133.
[Rieske 1976] Rieske, J.S. Composition, structure, and function of complex III of the respiratory chain (1976), Biochim. Biophys. Acta, 456, 195-247.
[Nelson 1977] Nelson, B.D.; Mendel-Hartvig, I. Immunological studies on beef-heart ubiquinol-cytochrome c reductase (complex III) (1977), Eur. J. Biochem., 80, 267-274.
[Hatefi 1978] Hatefi, Y. Preparation and properties of dihydroubiquinone: cytochrome c oxidoreductase (complex III) (1978), Methods Enzymol., 53, 35-40.
[Weiss 1979] Weiss, H.; Kolb, H.J. Isolation of mitochondrial succinate: ubiquinone reductase, cytochrome c reductase and cytochrome c oxidase from Neurospora crassa using nonionic detergent (1979), Eur. J. Biochem., 99, 139-149.
[Yu 1980] Yu, C.A.; Yu, L. Resolution and reconstitution of succinate-cytochrome c reductase. Preparations and properties of high purity succinate dehydrogenase and ubiquinol-cytochrome c reductase (1980), Biochim. Biophys. Acta, 591, 409-420.
[Anderson 1982] Anderson, S.; de Brujin, M.H.L.; Coulson, A.R.; Eperon, I.C.; Sanger, F.; Young, I.G. Complete sequence of bovine mitochondrial DNA. Conserved features of the mammalian mitochondrial genome (1982), J. Mol. Biol., 156, 683-717.
[Gabellini 1982] Gabellini, N.; Bowyer, J.R.; Hurt, E.; Melandri, B.A.; Hauska, G. A cytochrome b/c1 complex with ubiquinol--cytochrome c2 oxidoreductase activity from Rhodopseudomonas sphaeroides GA (1982), Eur. J. Biochem., 126, 105-110.
[Yu 1982b] Yu, L.; Yu, C.A. Isolation and properties of the cytochrome B-C1 complex from Rhodopseudomonas sphaeroides (1982), Biochem. Biophys. Res. Commun., 108, 1285-1292.
[Van Loon 1982] Van Loon, A.P.G.M.; de Groot, R.; van Eyk, E.; van der Horst, G.T.J.; Grivell, L.A. Isolation and characterization of nuclear genes coding for subunits of the yeast ubiquinol-cytochrome c reductase complex (1982), Gene, 20, 323-337.
[Yu 1983] Yu, L.; Yu, C.A. The existence of an antimycin A insensitive ubiquinol-cytochrome c reductase activity in the photosynthetic apparatus (1983), Biochem. Biophys. Res. Commun., 112, 450-457.
[Glaser 1984] Glaser, E.G.; Meinhardt, S.W.; Crofts, A.R. Reduction of cytochrome b-561 through the antimycin-sensitive site of the ubiquinol-cytochrome c2 oxidoreductase complex of Rhodopseudomonas sphaeroides (1984), FEBS Lett., 178, 336-342.
[Robertson 1984] Robertson, D.E.; Prince, R.C.; Bowyer, J.R.; Matsuura, K.; Dutton, P.L.; Ohnishi, T. Thermodynamic properties of the semiquinone and its binding site in the ubiquinol-cytochrome c(c2) oxidoreductase of respiratory and photosynthetic systems (1984), J. Biol. Chem., 259, 1758-1763.
[Speck 1984] Speck, S.H.; Margoliash, E. Characterization of the interaction of cytochrome c and mitochondrial ubiquinol-cytochrome c reductase (1984), J. Biol. Chem., 259, 1064-1072.
[Yu 1984] Yu, L.; Mei, Q.C.; Yu, C.A. Characterization of purified cytochrome b-c1 complex from Rhodopseudomonas sphaeroides R-26 (1984), J. Biol. Chem., 259, 5752-5760.
[Bowyer 1985] Bowyer, J.R.; Hunter, C.N.; Ohnishi, T.; Niederman, R.A. Photosynthetic membrane development in Rhodopseudomonas sphaeroides (1985), J. Biol. Chem., 260, 3295-3304.
[Moser 1986] Moser, C.C.; Giangiacomo, K.M.; Matsuura, K.; de Vries, S.; Dutton, P.L. Construction of the photosynthetic reaction center-mitochondrial ubiquinol-cytochrome-c oxidoreductase hybrid system (1986), Methods Enzymol., 126, 293-305.
[Nalecz 1986] Nalecz, M.J.; Casey, R.P.; Azzi, A. Use of N,N-dicyclohexylcarbodiimide to study membrane-bound enzymes (1986), Methods Enzymol., 125, 86-108.
[Yang 1986] Yang, X.; Trumpower, B.L. Purification of a three-subunit ubiquinol-cytochrome c oxidoreductase complex from Paracoccus denitrificans [published erratum appears in J Biol Chem 1986 Nov 25;261(33):15813] (1986), J. Biol. Chem., 261, 12282-12289.
[Daldal 1987] Daldal, F.; Davidson, E.; Cheng, S. Isolation of the structural genes for the Rieske Fe-S protein, cytochrome b and cytochrome c1 all components of the ubiquinol: cytochrome c2 oxidoreductase complex of Rhodopseudomonas capsulata (1987), J. Mol. Biol., 195, 1-12.
[Davidson 1987] Davidson, E.; Daldal, F. Primary structure of the bc1 complex of Rhodopseudomonas capsulata. Nucleotide sequence of the pet operon encoding the Rieske cytochrome b, and cytochrome c1 apoprotein (1987), J. Mol. Biol., 195, 13-24.
[Degli Esposti 1987] Degli Esposti, M.; Ballester, F.; Solaini, G.; Lenaz, G. The circular-dichroic properties of the 'Rieske'iron-sulphur protein in the mitochondrial ubiquinol:cytochrome c reductase (1987), Biochem. J., 241, 285-290.
[Schaegger 1987] Schaegger, H.; Borchart, U.; Link, T.A.; von Jagow, G. Isolation and amino acid sequence of the Rieske iron sulfur protein of beef heart ubiquinol:cytochrome c reductase (1987), FEBS Lett., 219, 161-168.
[Brasseur 1988] Brasseur, R. Calculation of the three-dimensional structure of Saccharomyces cerevisiae cytochrome b inserted in a lipid matrix (1988), J. Biol. Chem., 263, 12571-12575.
[Takamiya 1988] Takamiya, K.I. Enzymatic properties of ubiquinol:cytochrome c2 oxidoreductase in situ in Rhodopseudomonas palustris membranes (1988), J. Biochem., 103, 755-758.
[Di Rago 1988] Di Rago, J.P.; Colson, A.M. Molecular basis for resistance to antimycin and diuron, Q-cycle inhibitors acting at the Qi site in the mitochondrial ubiquinol-cytochrome c reductase in Saccharomyces cerevisiae (1988), J. Biol. Chem., 263, 12564-12570.
[Kriauciunas 1989] Kriauciunas, A.; Yu, L.; Yu, C.A.; Wynn, R.M.; Knaff, D.B. The Rhodospirillum rubrum cytochrome bc1 complex: peptide composition, prosthetic group content and quinone binding (1989), Biochim. Biophys. Acta, 976, 70-76.
[Wu 1989] Wu, M.; Tzagoloff, A. Identification and characterization of a new gene (CBP3)required for the expression of yeast conezyme QH2-cytochrome c reductase (1989), J. Biol. Chem., 254, 11122-11130.
[Andrews 1990] Andrews, K.M.; Crofts, A.R.; Gennis, R.B. Large-scale purification and characterization of a highly active four-subunit cytochrome bc1 complex from Rhodobacter sphaeroides (1990), Biochemistry, 29, 2645-2651.
[Morgan-Hughes 1990] Morgan-Hughes, J.A.; Schapira, A.H.V.; Cooper, J.M.; Holt, I.J.; Harding, A.E.; Clark, J.B. The molecular pathology of respiratory-chain dysfunction in human mitochondrial myopathies (1990), Biochim. Biophys. Acta, 1018, 217-222.
[Schmitt 1990] Schmitt, M.E.; Phillips, J.D.; Trumpower, B.L. Genetic controls of mitochondrial development and function. Genetic analysis of subunits 6 and 9 of yeast ubiquinol-cytochrome c oxidoreductase complex (1990), Biochim. Biophys. Acta, 1018, 119-123.
[Trumpower 1990] Trumpower, B.L. Cytochrome bc1 complexes of microorganisms (1990), Microbiol. Rev., 54, 101-129.
[Usui 1990] Usui, S.; Yu, L.; Yu, C.A. The small molecular mass ubiquinone-binding protein (QPc-9.5 kDa) in mitochondrial ubiquinol-cytochrome c reductase: isolation, ubiquinone-binding domain, and immunoinhibition (1990), Biochemistry, 29, 4618-4626.
[Weiss 1990] Weiss, H.; Leonard, K.; Neupert, W. Puzzling subunits of mitochondrial cytochrome reductase (1990), Trends Biochem. Sci., 15, 178-180.
[Robertson 1993] Robertson, D.E.; Ding, H.; Chelminski, P.R.; Slaughter, C.; Hsu, J.; Moomaw, C.; Tokito, M.; Dutton, P.L.; Daldal, F. Hydroubiquinone-cytochrome c2 oxidoreductase from Rhodobacter capsulatus: Definition of a minimal, functional isolated preparation (1993), Biochemistry, 32, 1310-1317.
[Bruel 1995] Bruel, C.; di Rago, J.P.; Slonimski, P.P.; Lemesle-Meunier, D. Role of the evolutionarily conserved cytochrome b tryptophan 142 in the ubiquinol oxidation catalyzed by the bc1 complex in the yeast Saccharomyces cerevisiae (1995), J. Biol. Chem., 270, 22321-22328.
[Saribas 1995] Saribas, A.S.; Ding, H.; Dutton, P.L.; Daldal, F. Tyrosine 147 of cytochrome b is required for efficient electron transfer at the ubihydroquinone oxidase site (Qo) of the cytochrome bc1 complex (1995), Biochemistry, 34, 16004-16012.
[Schaegger 1995] Schaegger, H.; Brandt, U.; Gencic, S.; von Jagow, G. Ubiquinol-cytochrome-c reductase from human and bovine mitochondria (1995), Methods Enzymol., 260, 82-96.
[Schulte 1995] Schulte, U.; Weiss, H. Ubiquinol-cytochrome-c oxidoreductase of Neurospora crassa (1995), Methods Enzymol., 260, 63-70.
[Bouzidi 1996] Bouzidi, M.F.; Carrier, H.; Godinot, C. Antimycin resistance and ubiquinol cytochrome c reductase instability associated with a human cytochrome b mutation (1996), Biochim. Biophys. Acta, 1317, 199-209.
[Brandt 1997] Brandt, U.; Okun, J.G. Role of deprotonation events in ubihydroquinone:cytochrome c oxidoreductase from bovine heart and yeast mitochondria (1997), Biochemistry, 36, 11234-11240.
[Brass 2001] Brass, E.P.; Hiatt, W.R.; Gardner, A.W.; Hoppel, C.L. Decreased NADH dehydrogenase and ubiquinol-cytochrome c oxidoreductase in peripheral arterial disease (2001), Am. J. Physiol., 280, H603-H609.
[Matsuno-Yagi 2001] Matsuno-Yagi, A.; Hatefi, Y. Ubiquinol:cytochrome c oxidoreductase (complex III). Effect of inhibitors on cytochrome b reduction in submitochondrial particles and the role of ubiquinone in complex III (2001), J. Biol. Chem., 276, 19006-19011.
[Ouchane 2002] Ouchane, S.; Agalidis, I.; Astier, C. Natural resistance to inhibitors of the ubiquinol cytochrome c oxidoreductase of Rubrivivax gelatinosus: sequence and functional analysis of the cytochrome bc1 complex (2002), J. Bacteriol., 184, 3815-3822.
[Pember 2005] Pember, S.O.; Fleck, L.C.; Moberg, W.K.; Walker, M.P. Mechanistic differences in inhibition of ubiquinol cytochrome c reductase by the proximal Qo-site inhibitors famoxadone and methoxyacrylate stilbene (2005), Arch. Biochem. Biophys., 435, 280-290.
[Schuetz 2003] Schuetz, M.; Schoepp-Cothenet, B.; Lojou, E.; Woodstra, M.; Lexa, D.; Tron, P.; Dolla, A.; Durand, M.C.; Stetter, K.O.; Baymann, F. The naphthoquinol oxidizing cytochrome bc1 complex of the hyperthermophilic knallgasbacterium Aquifex aeolicus: properties and phylogenetic relationships (2003), Biochemistry, 42, 10800-10808.
[Ritter 2003] Ritter, M.; Anderka, O.; Ludwig, B.; Mantele, W.; Hellwig, P. Electrochemical and FTIR spectroscopic characterization of the cytochrome bc1 complex from Paracoccus denitrificans: evidence for protonation reactions coupled to quinone binding (2003), Biochemistry, 42, 12391-12399.
[Gao 2003] Gao, X.; Wen, X.; Esser, L.; Quinn, B.; Yu, L.; Yu, C.A.; Xia, D. Structural basis for the quinone reduction in the bc1 complex: a comparative analysis of crystal structures of mitochondrial cytochrome bc1 with bound substrate and inhibitors at the Qi site (2003), Biochemistry, 42, 9067-9080.
[Trumpower 2002] Trumpower, B.L. A concerted, alternating sites mechanism of ubiquinol oxidation by the dimeric cytochrome bc1 complex (2002), Biochim. Biophys. Acta, 1555, 166-173.
[Hunte 2002] Hunte, C.; Solmaz, S.; Lange, C. Electron transfer between yeast cytochrome bc1 complex and cytochrome c: a structural analysis (2002), Biochim. Biophys. Acta, 1555, 21-28.
[Zhang 2002] Zhang, L.; Li, Z.; Quinn, B.; Yu, L.; Yu, C.A. Nonoxidizable ubiquinol derivatives that are suitable for the study of the ubiquinol oxidation site in the cytochrome bc1 complex (2002), Biochim. Biophys. Acta, 1556, 226-232.
[Crofts 2004] Crofts, A.R. Proton-coupled electron transfer at the Qo-site of the bc1 complex controls the rate of ubihydroquinone oxidation (2004), Biochim. Biophys. Acta, 1655, 77-92.
[Spitkovsky 2004] Spitkovsky, D.; Sasse, P.; Kolossov, E.; Bottinger, C.; Fleischmann, B.K.; Hescheler, J.; Wiesner, R.J. Activity of complex III of the mitochondrial electron transport chain is essential for early heart muscle cell differentiation (2004), FASEB J., 18, 1300-1302.
[Gutierrez-Cirlos 2002] Gutierrez-Cirlos, E.B.; Trumpower, B.L. Inhibitory analogs of ubiquinol act anti-cooperatively on the yeast cytochrome bc1 complex. Evidence for an alternating, half-of-the-sites mechanism of ubiquinol oxidation (2002), J. Biol. Chem., 277, 1195-1202.
[Palsdottir 2003] Palsdottir, H.; Lojero, C.G.; Trumpower, B.L.; Hunte, C. Structure of the yeast cytochrome bc1 complex with a hydroxyquinone anion Qo site inhibitor bound (2003), J. Biol. Chem., 278, 31303-31311.
[Covian 2004] Covian, R.; Gutierrez-Cirlos, E.B.; Trumpower, B.L. Anti-cooperative oxidation of ubiquinol by the yeast cytochrome bc1 complex (2004), J. Biol. Chem., 279, 15040-15049.
[Gutierrez-Cirlos 2004] Gutierrez-Cirlos, E.B.; Merbitz-Zahradnik, T.; Trumpower, B.L. Inhibition of the yeast cytochrome bc1 complex by ilicicolin H, a novel inhibitor that acts at the Qn site of the bc1 complex (2004), J. Biol. Chem., 279, 8708-8714.
[Sun 2003] Sun, G.; Kinter, M.T.; Anderson, V.E. Mass spectrometric characterization of mitochondrial electron transport complexes: subunits of the rat heart ubiquinol-cytochrome c reductase (2003), J. Mass Spectrom., 38, 531-539.
[Schilling 2006] Schilling, B.; Murray, J.; Yoo, C.B.; Row, R.H.; Cusack, M.P.; Capaldi, R.A.; Gibson, B.W. Proteomic analysis of succinate dehydrogenase and ubiquinol-cytochrome c reductase (complex II and III) isolated by immunoprecipitation from bovine and mouse heart mitochondria (2006), Biochim. Biophys. Acta, 1762, 213-222.
[Cape 2005a] Cape, J.L.; Bowman, M.K.; Kramer, D.M. Reaction intermediates of quinol oxidation in a photoactivatable system that mimics electron transfer in the cytochrome bc1 complex (2005), J. Am. Chem. Soc., 127, 4208-4215.
[Cape 2005b] Cape, J.L.; Strahan, J.R.; Lenaeus, M.J.; Yuknis, B.A.; Le, T.T.; Shepherd, J.N.; Bowman, M.K.; Kramer, D.M. The respiratory substrate rhodoquinol induces Q-cycle bypass reactions in the yeast cytochrome bc1 complex: mechanistic and physiological implications (2005), J. Biol. Chem., 280, 34654-34660.
[Covian 2006] Covian, R.; Trumpower, B.L. Regulatory interactions between ubiquinol oxidation and ubiquinone reduction sites in the dimeric cytochrome bc1 complex (2006), J. Biol. Chem., 281, 30925-30932.
[Ding 2006] Ding, M.G.; di Rago, J.P.; Trumpower, B.L. Investigating the Qn site of the cytochrome bc1 complex in Saccharomyces cerevisiae with mutants resistant to ilicicolin H, a novel Qn site inhibitor (2006), J. Biol. Chem., 281, 36036-36043.
[Forquer 2006] Forquer, I.; Covian, R.; Bowman, M.K.; Trumpower, B.L.; Kramer, D.M. Similar transition states mediate the Q-cycle and superoxide production by the cytochrome bc1 complex (2006), J. Biol. Chem., 281, 38459-38465.
[Gille 2007] Gille, L.; Stamberg, W.; Jaeger, W.; Reznicek, G.; Netscher, T.; Rosenau, T. A new ubiquinone metabolite and its activity at the mitochondrial bc1 complex (2007), Chem. Res. Toxicol., 20, 591-599.
[Lee 2008] Lee, D.W.; Oztuerk, Y.; Osyczka, A.; Cooley, J.W.; Daldal, F. Cytochrome bc1-cy fusion complexes reveal the distance constraints for functional electron transfer between photosynthesis components (2008), J. Biol. Chem., 283, 13973-13982.
[Mulkidjanian 2007] Mulkidjanian, A.Y. Proton translocation by the cytochrome bc1 complexes of phototrophic bacteria: introducing the activated Q-cycle (2007), Photochem. Photobiol. Sci., 6, 19-34.
[Dadak 2008] Dadak, V.; Holik, M. Electrostatic attraction between cytochrome bc1 and cytochrome c affects kinetics of cytochrome c reduction (2008), Biochemistry (Moscow), 73, 870-880.
[Schwarze 2000] Schwarze, C.; Carluccio, A.V.; Venturoli, G.; Labahn, A. Photo-induced cyclic electron transfer involving cytochrome bc1 complex and reaction center in the obligate aerobic phototroph Roseobacter denitrificans (2000), Eur. J. Biochem., 267, 422-433.
[Audi 2008] Audi, S.H.; Merker, M.P.; Krenz, G.S.; Ahuja, T.; Roerig, D.L.; Bongard, R.D. Coenzyme Q1 redox metabolism during passage through the rat pulmonary circulation and the effect of hyperoxia (2008), J. Appl. Physiol., 105, 1114-1126.
[Kleinschroth 2011] Kleinschroth, T.; Castellani, M.; Trinh, C.H.; Morgner, N.; Brutschy, B.; Ludwig, B.; Hunte, C. X-ray structure of the dimeric cytochrome bc1 complex from the soil bacterium Paracoccus denitrificans at 2.7-A resolution (2011), Biochim. Biophys. Acta, 1807, 1606-1615.
[Zhou 2012] Zhou, F.; Yin, Y.; Su, T.; Yu, L.; Yu, C.A. Oxygen dependent electron transfer in the cytochrome bc complex (2012), Biochim. Biophys. Acta, 1817, 2103-2109.
[Xia 2013] Xia, D.; Esser, L.; Tang, W.K.; Zhou, F.; Zhou, Y.; Yu, L.; Yu, C.A. Structural analysis of cytochrome bc1 complexes: implications to the mechanism of function (2013), Biochim. Biophys. Acta, 1827, 1278-1294.
[Wang 2011] Wang, F.; Li, H.; Wang, L.; Yang, W.C.; Wu, J.W.; Yang, G.F. Design, syntheses, and kinetic evaluation of 3-(phenylamino)oxazolidine-2,4-diones as potent cytochrome bc1 complex inhibitors (2011), Bioorg. Med. Chem., 19, 4608-4615.
[Bazil 2013] Bazil, J.N.; Vinnakota, K.C.; Wu, F.; Beard, D.A. Analysis of the kinetics and bistability of ubiquinol:cytochrome c oxidoreductase (2013), Biophys. J., 105, 343-355.
[Yin 2010] Yin, Y.; Yang, S.; Yu, L.; Yu, C.A. Reaction mechanism of superoxide generation during ubiquinol oxidation by the cytochrome bc1 complex (2010), J. Biol. Chem., 285, 17038-17045.
[Woronowicz 2011] Woronowicz, K.; Sha, D.; Frese, R.N.; Sturgis, J.N.; Nanda, V.; Niederman, R.A. The effects of protein crowding in bacterial photosynthetic membranes on the flow of quinone redox species between the photochemical reaction center and the ubiquinol-cytochrome c2 oxidoreductase (2011), Metallomics, 3, 765-774.
[Francia 2016] Francia, F.; Malferrari, M.; Lanciano, P.; Steimle, S.; Daldal, F.; Venturoli, G. The cytochrome b Zn binding amino acid residue histidine 291 is essential for ubihydroquinone oxidation at the Qo site of bacterial cytochrome bc1 (2016), Biochim. Biophys. Acta, 1857, 1796-1806 .
[Altamura 2017] Altamura, E.; Fiorentino, R.; Milano, F.; Trotta, M.; Palazzo, G.; Stano, P.; Mavelli, F. First moves towards photoautotrophic synthetic cells In vitro study of photosynthetic reaction centre and cytochrome bc1 complex interactions (2017), Biophys. Chem., 229, 46-56 .
[Chang 2015] Chang, J.; Jung, H.J.; Park, H.J.; Cho, S.W.; Lee, S.K.; Kwon, H.J. Cell-permeable mitochondrial ubiquinol-cytochrome c reductase binding protein induces angiogenesis in vitro and in vivo (2015), Cancer Lett., 366, 52-60 .
[Ohsumi 2014] Ohsumi, K.; Watanabe, M.; Fujie, A. AS2077715 is a selective inhibitor of fungal mitochondrial cytochrome bc1 complex (2014), J. Antibiot., 67, 713-716 .
[Jung 2014] Jung, H.J.; Cho, M.; Kim, Y.; Han, G.; Kwon, H.J. Development of a novel class of mitochondrial ubiquinol-cytochrome c reductase binding protein (UQCRB) modulators as promising antiangiogenic leads (2014), J. Med. Chem., 57, 7990-7998 .
[Gao 2016] Gao, F.; Liu, Q.; Li, G.; Dong, F.; Qiu, M.; Lv, X.; Zhang, S.; Guo, Z. Identification of ubiquinol cytochrome c reductase hinge (UQCRH) as a potential diagnostic biomarker for lung adenocarcinoma (2016), Open Biology, 6, 150256 .
[Bazil 2017] Bazil, J.N. Analysis of a functional dimer model of ubiquinol cytochrome c oxidoreductase (2017), Biophys. J., 113, 1599-1612 .